Organism: Homo sapiens

Ligands in cell-cell communication lists:
- D-Fructose: listed by MEBOCOST; metabolite transporter
- D-Galactose: listed by MEBOCOST; metabolite transporter
- D-Glucose: listed by MEBOCOST; metabolite transporter

Receptor: SLC2A8
Protein name: Solute carrier family 2, facilitated glucose transporter member 8